Pathway: phospholipid metabolism
Organism: Lysinibacillus sphaericus (strain C3-41)

Class: Lipid metabolism

Member: Phosphate acyltransferase, gene plsX (Bsph_1516), UniProt B1HQG9, EC 2.3.1.274
  a fatty acyl-[ACP] + phosphate = an acyl phosphate + holo-[ACP] [RHEA:42292]
  Location: Cytoplasm
  Function: Catalyzes the reversible formation of acyl-phosphate (acyl-PO(4)) from acyl-[acyl-carrier-protein] (acyl-ACP). This enzyme utilizes acyl-ACP as fatty acyl donor, but not acyl-CoA.
  Evidence for the pathway: by sequence model
